potassium iodate
Mus musculus, Comparative Toxicogenomics Database, MeSH C039693

Potassium iodate results in decreased activity of protein:
- Dio1 (PMID 18095564)

Interactions in context:
- Selenium inhibits the reaction [potassium iodate results in decreased activity of DIO1 protein] (PMID 18095564)
